Protoporphyrin-IX biosynthesis in Eremothecium gossypii (strain ATCC 10895 / CBS 109.51 / FGSC 9923 / NRRL Y-1056) (Yeast) (Ashbya gossypii)

Class: Porphyrin-containing compound metabolism

Sub-pathway: 5-aminolevulinate from glycine
Step 1 of 1: 5-aminolevulinate synthase, mitochondrial, gene HEM1 (ABL104C), UniProt Q75DX7, EC 2.3.1.37
  succinyl-CoA + glycine + H(+) = 5-aminolevulinate + CO2 + CoA [RHEA:12921]
  Cofactors: pyridoxal 5'-phosphate
  Location: Mitochondrion matrix
  Function: Catalyzes the synthesis of 5-aminolevulinate (ALA) from succinyl-CoA and glycine, the first and rate-limiting step in heme biosynthesis.
  Evidence for the pathway: by similarity

Sub-pathway: coproporphyrinogen-III from 5-aminolevulinate
Step 1 of 4: Delta-aminolevulinic acid dehydratase, gene HEM2 (AGR015C), UniProt Q750E0, EC 4.2.1.24
  2 5-aminolevulinate = porphobilinogen + 2 H2O + H(+) [RHEA:24064]
  Cofactors: Zn(2+)
Step 2 of 4: Porphobilinogen deaminase, gene HEM3 (ABL107C), UniProt Q75DY0, EC 2.5.1.61
  4 porphobilinogen + H2O = hydroxymethylbilane + 4 NH4(+) [RHEA:13185]
  Cofactors: dipyrromethane
  Function: Tetrapolymerization of the monopyrrole PBG into the hydroxymethylbilane pre-uroporphyrinogen in several discrete steps.
